SERPINB11
Organism: Homo sapiens
Identifier: Q96P15
Protein name: Serpin B11

Regulation collected from pathway and interaction resources:
- AR (Androgen receptor) regulates transcription of SERPINB11 [HTRIdb; PMID 20610535]

Intercellular roles and location: ecm, intracellular